Caption: Variations in lipid metabolism among distinct T cell subpopulations. Exhausted T cells switch their energy pathway to fatty acid oxidation, whereas effector T cells enhance their fatty acid synthesis capabilities when glucose metabolism is limited
Paper: The multifaceted landscape of T cell exhaustion in organ transplantation: From molecular mechanisms (epigenetics, transcription, metabolism) to induction strategies. Yining Wang, et al. Genes Dis. 2026 Sep;13(5). PMC13224132, F4
Pathway figure: Variations in lipid metabolism among distinct T cell subpopulations
